Enzyme: (R)-citramalyl-CoA lyase
EC 4.1.3.46
Class: Lyases > Carbon-carbon lyases > Oxo-acid-lyases
Systematic name: (3R)-citramalyl-CoA pyruvate-lyase (acetyl-CoA-forming)
Also called: Ccl

[Reaction]
* (3R)-citramalyl-CoA = acetyl-CoA + pyruvate

[Reactions in KEGG]
* (3R)-Citramalyl-CoA <=> Acetyl-CoA + Pyruvate (R10674)

[Substrates]
* (3R)-citramalyl-CoA

[Products]
* acetyl-CoA; pyruvate

[Comment]
* Requires Mn2+ ions for activity. The enzyme, purified from the bacterium Chloroflexus aurantiacus, has no activity with (3S)-citramalyl-CoA (cf. EC 4.1.3.25, (S)-citramalyl-CoA lyase).

[Orthologs]
* (R)-citramalyl-CoA lyase (ccl, K18314)

[History]
* EC 4.1.3.46 created 2014

[References]
* Friedmann S et al. Properties of R-citramalyl-coenzyme A lyase and its role in the autotrophic 3-hydroxypropionate cycle of Chloroflexus aurantiacus. J Bacteriol 189:2906-14 (2007) PMID:17259315
